Reaction: Photon (451 to 526 nm, blue/green) (MNXM145818) [side 1] = Photon (451 to 526 nm, blue/green) (MNXM145818) [side 2]
Mass and charge balanced. Transport between compartments.
Compounds:
- Photon (451 to 526 nm, blue/green) (MNXM145818; biggM:photon490)

The same reaction in each source database:
- BiGG: Photon (451 to 526 nm, blue/green) [model boundary] = Photon (451 to 526 nm, blue/green) [s]
- BiGG: Photon (451 to 526 nm, blue/green) [model boundary] = Photon (451 to 526 nm, blue/green) [extracellular]

Names: DM photon490; Modeling: exchange reaction, photon absorption (480-500nm)

Source identifiers: BiGG DM_photon490_s, BiGG EX_photon490_e
MetaNetX MNXR142783
